Subunit: ERH
Organism: Homo sapiens

Complexes listed under this subunit:
ERH x2 [PDB; PDB:1w9g]
ERH, DGCR8 [PDB; PDB:7cnc]